EC 3.4.11.6: aminopeptidase B (BRENDA) (part 2 of 6)
Reaction: release of N-terminal Arg and Lys from oligopeptides when P1' is not Pro. Also acts on arylamides of Arg and Lys

Substrates and products (continued):
- L-Arg-7-amido-4-methylcoumarin + H2O -> L-Arg + 7-amino-4-methylcoumarin; Acartia clausii, Centropages typicus, Corycaeus anglicus, Paracalanus parvus, Temora longicornis, Debaryomyces hansenii, Debaryomyces hansenii CECT 12487, Rattus norvegicus [Knotz 2006, Bolumar 2006, Cadel 2019]
- L-Arg-7-amido-4-methylcoumarin + H2O -> L-Arg + 7-amino-4-methylcoumarin (100% activity); Rattus norvegicus, Bos taurus, Homo sapiens [Hwang 2007, Ohnishi 2015]
- L-Arg-7-amido-4-methylcoumarin + H2O -> L-Arg + 7-amino-4-methylcoumarin (best substrate); Vittaforma corneae [Millership 2002]
- L-Arg-7-amido-4-methylcoumarin + H2O -> L-Arg + 7-amino-4-methylcoumarin (high activity); Colwellia psychrerythraea [Huston 2004]
- L-Arg-L-Tyr-Gly-Gly-L-Phe-L-Leu + H2O -> L-Arg + L-Tyr-Gly-Gly-L-Phe-L-Leu; Rattus norvegicus [Cadel 2019]
- L-Arg-p-nitroanilide + H2O -> L-Arg + p-nitroaniline; Bos taurus, Homo sapiens [Blahovec 1985, Belbacene 1993]
- L-Arg-peptide + H2O -> L-Arg + peptide (specific for N-terminal Arg or Lys residues, di-, tri-, and polypeptides); Rattus norvegicus [Hopsu 1966b]
- L-arginine-2-naphthylamide + H2O -> 2-naphthylamine + L-Arg (assay at 37°C); Capra aegagrus [Bogra 2009a, Bogra 2009b]
- L-Asn-7-amido-4-methylcoumarin + H2O -> L-Asn + 7-amino-4-methylcoumarin (53% activity compared to L-Arg-7-amido-4-methylcoumarin); Bos taurus [Hwang 2007]
- L-Asp-7-amido-4-methylcoumarin + H2O -> L-Asp + 7-amino-4-methylcoumarin (15% activity compared to L-Arg-7-amido-4-methylcoumarin); Bos taurus [Hwang 2007]
- L-beta-Asn-2-naphthylamide + H2O -> L-beta-Asn + 2-naphthylamine (9% activity compared to L-Lys-2-naphthylamide); Rattus norvegicus [Hui 2006]
- L-Cys-2-naphthylamide + H2O -> L-Cys + 2-naphthylamine (1% activity compared to L-Lys-2-naphthylamide); Rattus norvegicus [Hui 2006]
- L-Cys-7-amido-4-methylcoumarin + H2O -> L-Cys + 7-amino-4-methylcoumarin (5% activity compared to L-Arg-7-amido-4-methylcoumarin); Rattus norvegicus [Hwang 2007]
- L-Gln-7-amido-4-methylcoumarin + H2O -> L-Gln + 7-amino-4-methylcoumarin (about 1% activity compared to L-Arg-7-amido-4-methylcoumarin); Homo sapiens [Ohnishi 2015]
- L-Gly-L-Arg-2-naphthylamide + H2O -> L-Gly-L-Arg + 2-naphthylamine (250% activity compared to L-Lys-2-naphthylamide); Rattus norvegicus [Hui 2006]
- L-His-2-naphthylamide + H2O -> L-His + 2-naphthylamine (15% activity compared to L-Lys-2-naphthylamide); Rattus norvegicus [Hui 2006]
- L-Ile-7-amido-4-methylcoumarin + H2O -> L-Ile + 7-amino-4-methylcoumarin (about 1% activity compared to L-Arg-7-amido-4-methylcoumarin); Homo sapiens [Ohnishi 2015]
- L-Leu 7-amido-4-methylcoumarin + H2O -> L-Leu + 7-amino-4-methylcoumarin (fluorogenic substrate); Toxoplasma gondii [Berthonneau 2000]
- L-Leu-2-naphthylamide + H2O -> L-Leu + 2-naphthylamine; Capnocytophaga granulosa [Ohishi 2005]
- L-Leu-2-naphthylamide + H2O -> L-Leu + 2-naphthylamine (31% activity compared to L-Lys-2-naphthylamide); Rattus norvegicus [Hui 2006]
- L-Leu-4-nitroanilide + H2O -> L-Leu + 4-nitroaniline; Ustilago maydis, Bacillus subtilis [Mercado-Flores 2004, Fundoiano-Hershcovitz 2005]
- L-Leu-7-amido-4-methylcoumarin + H2O -> L-Leu + 7-amino-4-methylcoumarin; Colwellia psychrerythraea, Vittaforma corneae [Huston 2004, Millership 2002]
- L-Leu-7-amido-4-methylcoumarin + H2O -> L-Leu + 7-amino-4-methylcoumarin (28% activity compared to L-Arg-7-amido-4-methylcoumarin); Bos taurus [Hwang 2007]
- L-Leu-7-amido-4-methylcoumarin + H2O -> L-Leu + 7-amino-4-methylcoumarin (about 1% activity compared to L-Arg-7-amido-4-methylcoumarin); Homo sapiens [Ohnishi 2015]
- L-Lys-(Met)enkephalin + H2O -> L-Lys + (Met)enkephalin; Rattus norvegicus, Bos taurus [Hwang 2007]
- L-Lys-2-naphthylamide + H2O -> L-Lys + 2-naphthylamine; Rattus norvegicus, Capnocytophaga granulosa [Petrov 2004, Foulon 2004, Ohishi 2005, Pham 2007]
- L-Lys-2-naphthylamide + H2O -> L-Lys + 2-naphthylamine (100% activity); Rattus norvegicus [Hui 2006]
- L-Lys-2-naphthylamide + H2O -> L-Lys + 2-naphthylamine (41% activity compared to L-Arg-2-naphthylamide); Rattus norvegicus [Fukasawa 2006]
- L-Lys-4-nitroanilide + H2O -> L-Lys + 4-nitroaniline; Rattus norvegicus, Ustilago maydis, Bacillus subtilis [Petrov 2004, Mercado-Flores 2004, Fundoiano-Hershcovitz 2005]
- L-Lys-7-amido-4-methylcoumarin + H2O -> L-Lys + 7-amino-4-methylcoumarin (10% activity compared to L-Arg-7-amido-4-methylcoumarin); Bos taurus [Hwang 2007]
- L-Lys-7-amido-4-methylcoumarin + H2O -> L-Lys + 7-amino-4-methylcoumarin (17% activity compared to L-Arg-7-amido-4-methylcoumarin); Rattus norvegicus [Hwang 2007]
- L-Lys-7-amido-4-methylcoumarin + H2O -> L-Lys + 7-amino-4-methylcoumarin (about 45% activity compared to L-Arg-7-amido-4-methylcoumarin); Homo sapiens [Ohnishi 2015]
- L-Lys-L-Ala-2-naphthylamide + H2O -> L-Lys-L-Ala + 2-naphthylamine (7% activity compared to L-Lys-2-naphthylamide); Rattus norvegicus [Hui 2006]
- L-Lys-p-nitroanilide + H2O -> L-Lys + p-nitroaniline; Bos taurus [Blahovec 1985]
- L-Lys-peptide + H2O -> L-Lys + peptide (specific for N-terminal Arg or Lys residues, di-, tri-, and polypeptide); Rattus norvegicus [Hopsu 1966b]
- L-lysine-2-naphthylamide + H2O -> 2-naphthylamine + L-Lys (assay at 37°C); Capra aegagrus [Bogra 2009b]
- L-Met-2-naphthylamide + H2O -> L-Met + 2-naphthylamine; Capnocytophaga granulosa [Ohishi 2005]
- L-Met-2-naphthylamide + H2O -> L-Met + 2-naphthylamine (2% activity compared to L-Lys-2-naphthylamide); Rattus norvegicus [Hui 2006]
- L-Met-7-amido-4-methylcoumarin + H2O -> L-Met + 7-amino-4-methylcoumarin (19% activity compared to L-Arg-7-amido-4-methylcoumarin); Bos taurus [Hwang 2007]
- L-Met-7-amido-4-methylcoumarin + H2O -> L-Met + 7-amino-4-methylcoumarin (about 1% activity compared to L-Arg-7-amido-4-methylcoumarin); Homo sapiens [Ohnishi 2015]
- L-Met-7-amido-4-methylcoumarin + H2O -> L-Met + 7-amino-4-methylcoumarin (no activity with Z-Met-7-amido-4-methylcoumarin); Vittaforma corneae [Millership 2002]
- L-Phe-2-naphthylamide + H2O -> L-Phe + 2-naphthylamine (0.171% activity compared to L-Arg-2-naphthylamide); Rattus norvegicus [Fukasawa 2006]
- L-Phe-7-amido-4-methylcoumarin + H2O -> L-Phe + 7-amino-4-methylcoumarin (2% activity compared to L-Arg-7-amido-4-methylcoumarin); Rattus norvegicus [Hwang 2007]
- L-Phe-7-amido-4-methylcoumarin + H2O -> L-Phe + 7-amino-4-methylcoumarin (about 5% activity compared to L-Arg-7-amido-4-methylcoumarin); Homo sapiens [Ohnishi 2015]
- L-Phe-7-amido-4-methylcoumarin + H2O -> L-Phe + 7-amino-4-methylcoumarin (low activity); Vittaforma corneae [Millership 2002]
- L-Pro-7-amido-4-methylcoumarin + H2O -> L-Pro + 7-amino-4-methylcoumarin (7% activity compared to L-Arg-7-amido-4-methylcoumarin); Rattus norvegicus [Hwang 2007]
- L-Ser-7-amido-4-methylcoumarin + H2O -> L-Ser + 7-amino-4-methylcoumarin (15% activity compared to L-Arg-7-amido-4-methylcoumarin); Bos taurus [Hwang 2007]
- L-Tyr 7-amido-4-methylcoumarin + H2O -> L-Tyr + 7-amino-4-methylcoumarin (fluorogenic substrate); Toxoplasma gondii [Berthonneau 2000]
- L-Tyr-2-naphthylamide + H2O -> L-Tyr + 2-naphthylamine (0.171% activity compared to L-Arg-2-naphthylamide); Rattus norvegicus [Fukasawa 2006]
- L-Tyr-2-naphthylamide + H2O -> L-Tyr + 2-naphthylamine (62% activity compared to L-Lys-2-naphthylamide); Rattus norvegicus [Hui 2006]
- L-Tyr-7-amido-4-methylcoumarin + H2O -> L-Tyr + 7-amino-4-methylcoumarin (about 7% activity compared to L-Arg-7-amido-4-methylcoumarin); Homo sapiens [Ohnishi 2015]
- L-Val-2-naphthylamide + H2O -> L-Val + 2-naphthylamine (0.034% activity compared to L-Arg-2-naphthylamide); Rattus norvegicus [Fukasawa 2006]
- L-Val-4-nitroanilide + H2O -> L-Val + 4-nitroaniline (low activity); Bacillus subtilis [Fundoiano-Hershcovitz 2005]
- L-Val-7-amido-4-methylcoumarin + H2O -> L-Val + 7-amino-4-methylcoumarin (about 1% activity compared to L-Arg-7-amido-4-methylcoumarin); Homo sapiens [Ohnishi 2015]
- Leu-2-naphthylamide + H2O -> Leu + 2-naphthylamine; Aspergillus parasiticus [Sharma 1989]
- Leu-4-nitroanilide + H2O -> Leu + 4-nitroaniline; Escherichia coli [Suzuki 2001]
- Leu-4-nitroanilide + H2O -> Leu + 4-nitroaniline (7% of the activity with Arg-4-nitroanilide); Streptococcus gordonii, Streptococcus gordonii FSS2 [Goldstein 2002]
- Leu-Gly + H2O -> Leu + Gly (1200% of the activity with Leu-4-nitroanilide); Escherichia coli [Suzuki 2001]
- leukotriene A4 + H2O -> L-Arg + leukotriene B4 (weak in vitro activity); Rattus norvegicus [Foulon 2004, Cadel 2004]
- leukotriene A4 + H2O -> leukotriene B4 + ? (has a residual catalytic ability to hydrolyze leukotriene A4); Rattus norvegicus [Pham 2007]
- Lys 4-methylcoumarin 7-amide + H2O -> Lys + 7-amino-4-methylcoumarin; Homo sapiens [Ogawa 2014]
- Lys-2-naphthylamide + H2O -> Lys + 2-naphthylamine; Bos taurus, Homo sapiens, Rattus norvegicus, Sus scrofa [Blahovec 1985, Soederling 1983b, Kawata 1980b, Knuuttila 1978, Maekinen 1971, Hopsu 1966b, Cadel 1995, Nagata 1991]
- Lys-4-methylcoumarin 7-amide + H2O -> Lys + 7-amino-4-methylcoumarin; Homo sapiens [Ishiura 1987, Mantle 1984]
- Lys-4-nitroanilide + H2O -> Lys + 4-nitroaniline (3.6% of the activity with Arg-7-amido-4-methylcoumarin); Latilactobacillus sakei [Sanz 2002]
- Lys-4-nitroanilide + H2O -> Lys + 4-nitroaniline (5% of the activity with Arg-4-nitroanilide); Streptococcus gordonii [Goldstein 2002]
- Lys-7-amido-4-methylcoumarin + H2O -> Lys + 7-amino-4-methylcoumarin (4.3% of the activity with Arg-7-amido-4-methylcoumarin); Latilactobacillus sakei [Sanz 2002]
- Lys-Ala + H2O -> Lys + Ala (88% of the activity with Arg-Arg); Latilactobacillus sakei [Sanz 2002]
- Lys-Leu-2-naphthylamide + H2O -> Lys + Leu-2-naphthylamide; Aspergillus parasiticus [Sharma 1989]
- Lys-Lys + H2O -> Lys + Lys (30% of the activity with Arg-Arg); Latilactobacillus sakei [Sanz 2002]
- Met-4-nitroanilide + H2O -> Met + 4-nitroaniline (40.6% of the activity with Leu-4-nitroanilide); Escherichia coli [Suzuki 2001]
- Met-enkephalin + H2O -> ?; Homo sapiens [Ogawa 2014]
- N-p-tosyl-Gly-Pro-Lys-p-nitroanilide + H2O -> N-p-tosyl-Gly-Pro-Lys + p-nitroaniline; Pseudomonas aeruginosa [Bellemare 2008]
- N-succinyl-Gly-Pro-Leu-Gly-Pro 7-amido-4-methylcoumarin + H2O -> N-succinyl-Gly-Pro-Leu-Gly-Pro + 7-amino-4-methylcoumarin (fluorogenic substrate); Toxoplasma gondii [Berthonneau 2000]
- Poly-L-lysine + H2O -> ?; Pseudomonas aeruginosa [Bellemare 2008]
- thymopentin + H2O -> ?; Rattus norvegicus [Foulon 2004, Cadel 2004]
- Val-4-nitroanilide + H2O -> Val + 4-nitroaniline (1.2% of the activity with Leu-4-nitroanilide); Escherichia coli [Suzuki 2001]

Metals and ions:
- metallopeptidase; Toxoplasma gondii [Berthonneau 2000]
- no activation by metal ions, no metallopeptidase; Ustilago maydis [Mercado-Flores 2004]
- no evidence for Zn in atomic absorption chromatography; Homo sapiens, Rattus norvegicus [Soederling 1983a]
- Br- (activation); Homo sapiens [Mantle 1984]
- Ca2+ (26% activation at 0.1 mM); Capnocytophaga granulosa [Ohishi 2005]
- Ca2+ (5 mM, activation to 150% of control); Streptococcus gordonii [Goldstein 2002]
- Cd2+ (activates); Escherichia coli [Suzuki 2001]
- Cd2+ (inhibitor); Capra aegagrus [Bogra 2009b]
- Cl- (activates); Rattus norvegicus [Petrov 2004]
- Cl- (activates at physiological concentrations); Mus musculus, Homo sapiens [Foulon 2004]
- Cl- (activates at physiological concentrations around 150 mM, dependent on the target peptide); Rattus norvegicus [Foulon 2004, Cadel 2004]
- Cl- (required for activity); Homo sapiens, Rattus norvegicus, Sus scrofa [Ishiura 1987, Mantle 1984, Soederling 1983a, Soederling 1983b, Soederling 1982, Kawata 1980a, Knuuttila 1978, Maekinen 1971, Maekinen 1970a, Fukasawa 1996, Yamada 1994, Belbacene 1993, Nagata 1991]
- Co2+; Rattus norvegicus [Hirose 2006]
- Co2+ (0.5 mM enhances activity); Debaryomyces hansenii [Bolumar 2006]
- Co2+ (activates. Enzyme contains 0.00063 atoms per subunit, wild-type enzyme); Escherichia coli [Suzuki 2001]
- Co2+ (slight enzyme activation); Capra aegagrus [Bogra 2009b]
- Co2+ (the metal-substituted derivative Co(II)-Ap-B contains almost 1 mol of cobalt(II) ions molecule); Rattus norvegicus [Hirose 2006]
- Cu2+; Rattus norvegicus [Hirose 2006]
- Cu2+ (the metal-substituted derivative Cu(II)-Ap-B contains almost 1 mol of copper(II) ions per molecule); Rattus norvegicus [Hirose 2006]
- Fe2+ (inhibitor); Capra aegagrus [Bogra 2009b]
- Fe3+ (29% activation at 0.1 mM); Capnocytophaga granulosa [Ohishi 2005]
- Hg2+ (inhibitor); Capra aegagrus [Bogra 2009b]
- K+ (0.4 M activates the activity by 55%); Rattus norvegicus [Hui 2006]
- K+ (5 mM, activation to 131% of control); Streptococcus gordonii [Goldstein 2002]
- KCl (activation); Rattus norvegicus [Cadel 1995]
- KCl (enhances activity, maximal activation at 50 mM); Escherichia coli [Suzuki 2001]
- Li+ (0.4 M activates the activity by 45%); Rattus norvegicus [Hui 2006]
- Mg2+ (22% activation at 10); Colwellia psychrerythraea [Huston 2004]
- Mn2+ (activates. Enzyme contains 0.0026 atoms per subunit, wild-type enzyme); Escherichia coli [Suzuki 2001]
- Mn2+ (slight enzyme activation); Capra aegagrus [Bogra 2009b]
- Na+ (0.4 M activates the activity by 190%); Rattus norvegicus [Hui 2006]
- Na+ (110% increase of activity at 150 mM); Rattus norvegicus [Hwang 2007]
- Na+ (200 mM, activation to 166% of control); Streptococcus gordonii [Goldstein 2002]
- Na+ (380% increase of activity at 150 mM); Bos taurus [Hwang 2007]
- Na+ (3fold increase of activity at 0.2 mM); Rattus norvegicus [Pham 2007]
- NaCl (absolutely required for activity); Colwellia psychrerythraea [Huston 2004]
- NaCl (activation); Rattus norvegicus [Cadel 1995]
- NaCl (enhances activity); Escherichia coli [Suzuki 2001]
- NH4Cl (enhances activity, maximal activation at 100 mM); Escherichia coli [Suzuki 2001]
- Ni2+ (activates); Escherichia coli [Suzuki 2001]
- Ni2+ (inhibitor); Capra aegagrus [Bogra 2009b]
- Sn2+ (slight enzyme activation); Capra aegagrus [Bogra 2009b]
- Zinc (essential zinc-binding site HEXXH at amino acid residues 370-374 with a second glutamic acid separated by 18 amino acids); Homo sapiens [Tanioka 2003]
- Zn2+; Rattus norvegicus [Hirose 2006]
- Zn2+ (34% activation at 0.1 mM); Capnocytophaga granulosa [Ohishi 2005]
- Zn2+ (Ap-B contains 1 mol of Zn2+ ions per molecule); Rattus norvegicus [Hirose 2006]
- Zn2+ (Zn2+-exopeptidase); Rattus norvegicus [Hui 2006]
- Zn2+ (contains 1 mol per mol of the enzyme); Rattus norvegicus [Fukasawa 1996]
- Zn2+ (contains zinc); Rattus norvegicus [Cadel 2019]
- Zn2+ (dependent on, zinc-metallopeptidase, the enzyme contains the binding motif HEXXHX18E); Rattus norvegicus, Mus musculus, Homo sapiens, Bos taurus [Foulon 2004, Cadel 2004]
- Zn2+ (enzyme contains 0.036 atoms per subunit, wild-type enzyme); Escherichia coli [Suzuki 2001]
- Zn2+ (metalloenzyme containing Zn2+); Rattus norvegicus [Pham 2007]
- Zn2+ (restores activity after inhibition with 1,10-phenanthroline); Rattus norvegicus [Cadel 1995]
- Zn2+ (slight enzyme activation); Capra aegagrus [Bogra 2009b]
- Zn2+ (zinc metalloenzyme, enzyme LTA4H folds into three domains and creates a deep cleft harboring the catalytic Zn2+ site, forming the active site with an L-shaped hydrophobic pocket deep into the protein); Homo sapiens [Lu 2017]
- Zn2+ (zinc-metalloaminopeptidase, 2 Zn2+ per enzyme molecule); Bacillus subtilis [Fundoiano-Hershcovitz 2005]
- Zn2+ (zinc-metallopeptidase); Mus musculus, Homo sapiens [Foulon 2004]

Activators (+):
- the enzyme is cold-active; Colwellia psychrerythraea [Huston 2004]
- the enzyme is up-regulated during long-term activation of normal and lymphoma T-cells; Homo sapiens [Foulon 2004]
- 2-mercaptoethanol (1 mM, activation to 160% of control); Streptococcus gordonii [Goldstein 2002]
- 2-mercaptoethanol (activation); Streptococcus sanguinis [Floderus 1990]
- acetate (activation); Rattus norvegicus [Ocain 1987]
- bacitracin (activation); Homo sapiens [Nagata 1991]
- Co2+; Capra aegagrus [Bogra 2009b]
- cysteine (slight activation); Rattus norvegicus [Maekinen 1971]
- diphosphate (activation in presence of low Cl- concentrations); Homo sapiens [Ishiura 1987]
- dithiothreitol (activation); Rattus norvegicus, Streptococcus sanguinis [Maekinen 1971, Floderus 1990]
- dithiothreitol (activation, enzyme II); Streptococcus mitis [Hiraoka 1983]
- E64 (slight activation at 0.01-0.05 mM); Ustilago maydis [Mercado-Flores 2004]
- EDTA (0.1 mM, activation to 128% of control. 1.0 mM, activation to 146% of control); Latilactobacillus sakei [Sanz 2002]
- EDTA (5 mM, activation to 131% of control); Streptococcus gordonii [Goldstein 2002]
- EDTA (activation); Streptococcus mitis [Hiraoka 1983]
- L-Cys (5 mM, activation to 148% of control); Streptococcus gordonii [Goldstein 2002]
- Mn2+; Capra aegagrus [Bogra 2009b]
- NaCl (the enzyme requires a physiological concentration of NaCl (150 mM) for optimal activity); Homo sapiens [Ohnishi 2015]
- NaF (0.4 M activates the activity by 20%); Rattus norvegicus [Hui 2006]
- phosphate (activation); Homo sapiens [Ishiura 1987]
- Sn2+; Capra aegagrus [Bogra 2009b]
- sulfhydryl compounds (activation, enzyme I); Streptococcus mitis [Hiraoka 1983]
- TGF-beta1 (activates aminopeptidase activity); Rattus norvegicus [Petrov 2004]
- Zn2+; Capra aegagrus [Bogra 2009b]
- Zn2+ (low levels of Zn2+ at 0.00025-0.002 mM result in some activation of AP-B activity up to 25-40% above controls (without Zn2+)); Rattus norvegicus [Hwang 2008]

Inhibitors (-):
- At 0.2 mM, no significant inhibitory effect is observed with caffeic, chlorogenic, ferulic, salicylic and sinapic acids as well as with resveratrol; Rattus norvegicus [Cadel 2019]
- EDTA has no effect up to 1 mM; Homo sapiens [Tanioka 2003]
- drug repurposing of histone deacetylase (HDAC) inhibitors that alleviate neutrophilic inflammation in acute lung injury and idiopathic pulmonary fibrosis via inhibiting leukotriene A4 hydrolase and blocking LTB4 biosynthesis, overview. Analysis of potential inhibitors of LTA4H across a panel of 18 HDAC inhibitors, using enzymatic assay, thermofluor assay, and X-ray crystallographic investigation. Detailed mechanisms of down-regulation of proinflammatory cytokines by SAHA or M344 are determined in vivo. Cotreatment of N-(6-(2-aminophenylamino)-6-oxyhexyl)-4-methylbenzamide and (S)-2-((2S,3R)-3-amino-2-hydroxy-4-phenylbutanamido)-4-methylpentanoic acid synergistically represses the migration of neutrophil and LTB4-induced neutrophil migration is not affected by these treatments. Molecular modeling of HDAC inhibitors against LTA4H hydrolase and aminopeptidase; Homo sapiens [Lu 2017]
- inhibitory potency of bestatin and derivatives on enzyme activity, umbilical vein endothelial cell vessel formation, and cell invasion and migration, overview; Homo sapiens [Saitoh 2006]
- insensitive to L-Arg-hydroxamate, L-Lys-hydroxamate, puromycin, and amastatin; Rattus norvegicus [Hui 2006]
- no inhibition at 0.1 mM by Mg2+; Capnocytophaga granulosa [Ohishi 2005]
- no inhibition by PMSF, pepstatin, and aprotinin; Rattus norvegicus [Foulon 2004, Cadel 2004]
- no inhibition by epibestatin, and by E64, chymostatin, leupeptin, and antipain; Vittaforma corneae [Millership 2002]
- no inhibition by pepstatin; Ustilago maydis [Mercado-Flores 2004]
- no inhibition by phosphoramidon, E64, antipaine, and TLCK; Toxoplasma gondii [Berthonneau 2000]
- no inhibition by puromycin; Rattus norvegicus [Gasparello-Clemente 2003]
- no or poor inhibition of L-Arg-2-naphthylamide hydrolysis by puromycin at 1 mM, aprotinin, pepstatin A, E64, chymostatin, imipramine, phosphoramidon, lisinopril, and apstatin; Rattus norvegicus [Petrov 2004]
- not affected by phenylmethylsulfonylfluoride; Rattus norvegicus [Pham 2007]
- synthesis and evaluation of a series of 1,2,3-benzotriazin-4-one derivatives as inhibitors of leukotriene A4 hydrolase aminopeptidase activity of the enzyme in vitro, overview. Molecular docking and structure-activity relationship of the inhibitors, IC50 values for cytotoxic effects on THP-1 cells; Homo sapiens [Zhang 2017]
- (S)-2-((2S,3R)-3-amino-2-hydroxy-4-phenylbutanamido)-4-methylpentanoic acid; Homo sapiens [Lu 2017]
- 1,10-phenanthroline; Aspergillus parasiticus, Homo sapiens, Rattus norvegicus, Ustilago maydis, Capra aegagrus [Sharma 1989, Soederling 1983a, Hopsu 1966b, Cadel 1995, Mercado-Flores 2004, Hirose 2006, Bogra 2009b, Ogawa 2014]
- 1,10-phenanthroline (34% residual activity at 1 mM); Rattus norvegicus [Hui 2006]
- 1,10-phenanthroline (68.5% inhibition at 5 mM); Vittaforma corneae [Millership 2002]
- 1,10-phenanthroline (activity restored by Co2+); Homo sapiens [Ishiura 1987]
- 1,10-phenanthroline (complete inhibition at 1 mM); Toxoplasma gondii [Berthonneau 2000]
- 1,10-phenanthroline (complete inhibition, reversible by Zn2+); Bacillus subtilis [Fundoiano-Hershcovitz 2005]
- 1,10-phenanthroline (effective); Homo sapiens [Tanioka 2003]
- 1,10-phenanthroline (reversible by Zn2+); Rattus norvegicus [Foulon 2004, Cadel 2004]
- 1-methyl cyclohexan bestatin (i.e. BE15, strong inhibition); Homo sapiens [Saitoh 2006]
- 2,2'-dipyridyl; Sus scrofa [Kawata 1980a]
- 2,4-dinitrofluorobenzene; Rattus norvegicus [Hopsu 1966b]
- 2,6-pyridinedicarboxylate; Rattus norvegicus [Hirose 2006]
- 2-Chloroethylphosphonic acid; Aspergillus parasiticus [Sharma 1989]
- 2-mercaptoethanol; Rattus norvegicus [Hopsu 1966b]
- 2-mercaptoethanol (enzyme II); Streptococcus mitis [Hiraoka 1983]
- 3,4-dichloroisocoumarin; Pisum sativum [Cook 1997]
- 3,4-dichloroisocoumarin (0.1 mM, 12% inhibition. 1.0 mM, 16% inhibition); Latilactobacillus sakei [Sanz 2002]
- 3,4-dichloroisocoumarin (2 mM, 38% inhibition); Streptococcus gordonii [Goldstein 2002]
- 3-[methyl[3-[4-(phenylmethyl)phenoxy]propyl]amino]-propanoic acid; Homo sapiens [Lu 2017]
- 4-(dimethylamino)-N-[7-(hydroxyamino)-7-oxoheptyl]benzamide (enzyme binding structure, overview); Homo sapiens [Lu 2017]
- 4-chloromercuribenzoate; Rattus norvegicus [Foulon 2004]
- 5,5 dithiobis(2-nitrobenzoic acid) (1 mM, 74.89% enzyme inhibition); Capra aegagrus [Bogra 2009b]
- 5,5'-dithiobis(2-nitrobenzoate); Homo sapiens, Rattus norvegicus [Soederling 1983a]
- 8-hydroxyquinoline; Sus scrofa [Kawata 1980a]
- [(2Z)-3-[(7-chloro-4-oxo-1,2,3-benzotriazin-3(4H)-yl)methyl]-4-oxo-1,3-thiazolidin-2-ylidene]cyanamide (11.7% inhibition at 0.01 mM); Homo sapiens [Zhang 2017]
- [(2Z)-3-[2-(6-methyl-4-oxo-1,2,3-benzotriazin-3(4H)-yl)ethyl]-4-oxo-1,3-thiazolidin-2-ylidene]cyanamide (54.8% inhibition at 0.01 mM); Homo sapiens [Zhang 2017]
- [(2Z)-3-[2-(6-nitro-4-oxo-1,2,3-benzotriazin-3(4H)-yl)ethyl]-4-oxo-1,3-thiazolidin-2-ylidene]cyanamide (32.8% inhibition at 0.01 mM); Homo sapiens [Zhang 2017]
- [(2Z)-3-[2-(7-bromo-4-oxo-1,2,3-benzotriazin-3(4H)-yl)ethyl]-4-oxo-1,3-thiazolidin-2-ylidene]cyanamide (53.5% inhibition at 0.01 mM); Homo sapiens [Zhang 2017]
- [(2Z)-3-[2-(7-chloro-4-oxo-1,2,3-benzotriazin-3(4H)-yl)ethyl]-4-oxo-1,3-thiazolidin-2-ylidene]cyanamide (65.2% inhibition at 0.01 mM); Homo sapiens [Zhang 2017]
- [(2Z)-3-[2-(7-fluoro-4-oxo-1,2,3-benzotriazin-3(4H)-yl)ethyl]-4-oxo-1,3-thiazolidin-2-ylidene]cyanamide (36.4% inhibition at 0.01 mM); Homo sapiens [Zhang 2017]
- [(2Z)-3-[4-(6-methyl-4-oxo-1,2,3-benzotriazin-3(4H)-yl)butyl]-4-oxo-1,3-thiazolidin-2-ylidene]cyanamide (26.0% inhibition at 0.01 mM); Homo sapiens [Zhang 2017]
- [(2Z)-3-[4-(6-nitro-4-oxo-1,2,3-benzotriazin-3(4H)-yl)butyl]-4-oxo-1,3-thiazolidin-2-ylidene]cyanamide (22.2% inhibition at 0.01 mM); Homo sapiens [Zhang 2017]
- [(2Z)-3-[4-(7-bromo-4-oxo-1,2,3-benzotriazin-3(4H)-yl)butyl]-4-oxo-1,3-thiazolidin-2-ylidene]cyanamide (26.8% inhibition at 0.01 mM); Homo sapiens [Zhang 2017]
- [(2Z)-3-[4-(7-chloro-4-oxo-1,2,3-benzotriazin-3(4H)-yl)butyl]-4-oxo-1,3-thiazolidin-2-ylidene]cyanamide (33.7% inhibition at 0.01 mM); Homo sapiens [Zhang 2017]
- [(2Z)-3-[4-(7-fluoro-4-oxo-1,2,3-benzotriazin-3(4H)-yl)butyl]-4-oxo-1,3-thiazolidin-2-ylidene]cyanamide (26.0% inhibition at 0.01 mM); Homo sapiens [Zhang 2017]
- [(2Z)-3-[5-(6-methyl-4-oxo-1,2,3-benzotriazin-3(4H)-yl)pentyl]-4-oxo-1,3-thiazolidin-2-ylidene]cyanamide (52.6% inhibition at 0.01 mM); Homo sapiens [Zhang 2017]
- [(2Z)-3-[5-(6-nitro-4-oxo-1,2,3-benzotriazin-3(4H)-yl)pentyl]-4-oxo-1,3-thiazolidin-2-ylidene]cyanamide (34.1% inhibition at 0.01 mM); Homo sapiens [Zhang 2017]
- [(2Z)-3-[5-(7-bromo-4-oxo-1,2,3-benzotriazin-3(4H)-yl)pentyl]-4-oxo-1,3-thiazolidin-2-ylidene]cyanamide (78.8% inhibition at 0.01 mM); Homo sapiens [Zhang 2017]
- [(2Z)-3-[5-(7-chloro-4-oxo-1,2,3-benzotriazin-3(4H)-yl)pentyl]-4-oxo-1,3-thiazolidin-2-ylidene]cyanamide (76.1% inhibition at 0.01 mM); Homo sapiens [Zhang 2017]
- [(2Z)-3-[5-(7-fluoro-4-oxo-1,2,3-benzotriazin-3(4H)-yl)pentyl]-4-oxo-1,3-thiazolidin-2-ylidene]cyanamide (54.0% inhibition at 0.01 mM); Homo sapiens [Zhang 2017]
- [(2Z)-3-[6-(5-chloro-4-oxo-1,2,3-benzotriazin-3(4H)-yl)hexyl]-4-oxo-1,3-thiazolidin-2-ylidene]cyanamide (37.8% inhibition at 0.01 mM); Homo sapiens [Zhang 2017]
- [(2Z)-3-[6-(6-chloro-4-oxo-1,2,3-benzotriazin-3(4H)-yl)hexyl]-4-oxo-1,3-thiazolidin-2-ylidene]cyanamide (68.8% inhibition at 0.01 mM); Homo sapiens [Zhang 2017]
- [(2Z)-3-[6-(6-methyl-4-oxo-1,2,3-benzotriazin-3(4H)-yl)hexyl]-4-oxo-1,3-thiazolidin-2-ylidene]cyanamide (62.5% inhibition at 0.01 mM); Homo sapiens [Zhang 2017]
- [(2Z)-3-[6-(6-nitro-4-oxo-1,2,3-benzotriazin-3(4H)-yl)hexyl]-4-oxo-1,3-thiazolidin-2-ylidene]cyanamide (36.9% inhibition at 0.01 mM); Homo sapiens [Zhang 2017]
- [(2Z)-3-[6-(7-bromo-4-oxo-1,2,3-benzotriazin-3(4H)-yl)hexyl]-4-oxo-1,3-thiazolidin-2-ylidene]cyanamide (70.6% inhibition at 0.01 mM); Homo sapiens [Zhang 2017]
- [(2Z)-3-[6-(7-chloro-4-oxo-1,2,3-benzotriazin-3(4H)-yl)hexyl]-4-oxo-1,3-thiazolidin-2-ylidene]cyanamide (80.6% inhibition at 0.01 mM); Homo sapiens [Zhang 2017]
- [(2Z)-3-[6-(7-fluoro-4-oxo-1,2,3-benzotriazin-3(4H)-yl)hexyl]-4-oxo-1,3-thiazolidin-2-ylidene]cyanamide (51.7% inhibition at 0.01 mM); Homo sapiens [Zhang 2017]
- [(2Z)-3-[6-(7-methoxy-4-oxo-1,2,3-benzotriazin-3(4H)-yl)hexyl]-4-oxo-1,3-thiazolidin-2-ylidene]cyanamide (50.3% inhibition at 0.01 mM); Homo sapiens [Zhang 2017]
- [(2Z)-3-[6-(7-nitro-4-oxo-1,2,3-benzotriazin-3(4H)-yl)hexyl]-4-oxo-1,3-thiazolidin-2-ylidene]cyanamide (34.6% inhibition at 0.01 mM); Homo sapiens [Zhang 2017]
- [(2Z)-3-[6-(8-chloro-4-oxo-1,2,3-benzotriazin-3(4H)-yl)hexyl]-4-oxo-1,3-thiazolidin-2-ylidene]cyanamide (37.9% inhibition at 0.01 mM); Homo sapiens [Zhang 2017]
- [(2Z)-4-oxo-3-[(4-oxo-1,2,3-benzotriazin-3(4H)-yl)methyl]-1,3-thiazolidin-2-ylidene]cyanamide (over 10.0% inhibition at 0.01 mM); Homo sapiens [Zhang 2017]
- [(2Z)-4-oxo-3-[2-(4-oxo-1,2,3-benzotriazin-3(4H)-yl)ethyl]-1,3-thiazolidin-2-ylidene]cyanamide (30.2% inhibition at 0.01 mM); Homo sapiens [Zhang 2017]

References:
[Sharma 1989] Sharma, A.; Padwal-Desai, S.R.; Ninjoor, V. Intracellular hydrolases of Aspergillus parasiticus and Aspergillus flavus (1989), Biochem. Biophys. Res. Commun., 159, 464-471.
[Ishiura 1987] Ishiura, S.; Yamamoto, T.; Yamamoto, M.; Nojima, M.; Aoyagi, T.; Sugita, H. Human skeletal muscle contains two major aminopeptidases: an anion-activated aminopeptidase B and an aminopeptidase M-like enzyme (1987), J. Biochem., 102, 1023-1031.
[Ocain 1987] Ocain, T.D.; Rich, D.H. L-Lysinethiol: a subnanomolar inhibitor of aminopeptidase B (1987), Biochem. Biophys. Res. Commun., 145, 1038-1042.
[Blahovec 1985] Blahovec, J.; Bartik, M.; Kasafirek, E. Isolation and partial characterization of bovine liver aminopeptidase B (1985), Collect. Czech. Chem. Commun., 50, 1249-1257.
[Mantle 1984] Mantle, D.; Lauffart, B.; Pennington, R.J.T. Purification and partial characterization of arginine aminopeptidases from human skeletal muscle (1984), Biochem. Soc. Trans., 12, 826-827.
[Hiraoka 1983] Hiraoka, B.Y.; Fukasawa, K.; Harada, M. Purification and characterization of two novel arginine aminopeptidases from Streptococcus mitis ATCC 9811 (1983), J. Biochem., 94, 1201-1208.
[Soederling 1983a] Soederling, E.; Mäkinen, K.K. Modification of the Cl- -activated arginine aminopeptidases from rat liver and human erythrocytes: a comparative study (1983), Arch. Biochem. Biophys., 220, 11-21.
[Soederling 1983b] Soederling, E. Substrate specificities of Cl- -activated arginine aminopeptidases from human and rat origin (1983), Arch. Biochem. Biophys., 220, 1-10.
[Soederling 1982] Soederling, E. Effect of Cl- on the function of the Cl- -activated arginine aminopeptidase purified from human erythrocytes (1982), Arch. Biochem. Biophys., 216, 105-115.
[Kawata 1980a] Kawata, S.; Takayama, S.; Ninimiya, K.; Makisumi, S. Purification and some properties of porcine liver aminopeptidase B (1980), J. Biochem., 88, 1025-1032.
[Kawata 1980b] Kawata, S.; Takayama, S.; Ninomiya, K.; Makisumi, S. Porcine liver aminopeptidase B. Substrate specificity and inhibition by amino acids (1980), J. Biochem., 88, 1601-1605.
[Knuuttila 1978] Knuuttila, M.; Virtanen, K.; Soederling, E.; Maekinen, K.K. A chloride-activated aminopeptidase in rat inflammatory exudate: properties and evidence of the origin of the enzyme (1978), Biochem. Biophys. Res. Commun., 81, 374-381.
[Maekinen 1971] Maekinen, K.K.; Maekinen, P.L. Evidence on erythrocyte aminopeptidase B (1971), Int. J. Pept. Protein Res., 111, 41-47.
[Maekinen 1970a] Maekinen, K.K.; Paunio, K.U. Demonstration of aminopeptidase B in human periodontal tissues (1970), Acta Chem. Scand., 24, 1103-1104.
[Hopsu 1966b] Hopsu, V.K.; Maekinen, K.K.; Glenner, G.G. Characterization of aminopeptidase B: substrate specificity and affector studies (1966), Arch. Biochem. Biophys., 114, 567-575.
[Cadel 1995] Cadel, S.; Pierotti, A.R.; Foulon, T.; Creminon, C.; Barre, N.; Segretain, D.; Cohen, P. Aminopeptidase B in the rat testes: isolation, functional properties and cellular localization in the seminiferous tubules (1995), Mol. Cell. Endocrinol., 110, 149-160.
[Cook 1997] Cook, M.; Adam, Z. Purification and characterization of an arginyl peptidase from the chloroplast stroma of pea seedlings (1997), Plant Physiol. Biochem., 35, 163-168.
[Fukasawa 1996] Fukasawa, K.M.; Fukasawa, K.; Kanai, M.; Fujii, S.; Harada, M. Molecular cloning and expression of rat liver aminopeptidase B (1996), J. Biol. Chem., 271, 30731-30735.
[Yamada 1994] Yamada, M.; Sukenaga, Y.; Fujii, H.; Abe, F.; Takeuchi, T. Purification and characterization of a ubenimex (Bestatin)-sensitive aminopeptidase B-like enzyme from K562 human chronic myeloid leukemia cells (1994), FEBS Lett., 342, 53-56.
[Belbacene 1993] Belbacene, N.; Mari, B.; Rossi, B.; Auberger, P. Characterization and purification of T lymphocyte aminopeptidase B: a putative marker of T cell activation (1993), Eur. J. Immunol., 23, 1948-1955.
[Nagata 1991] Nagata, Y.; Mizutani, S.; Nomura, S.; Kurauchi, O.; Kasugai, M.; Tomoda, Y. Purification and properties of human placental aminopeptidase B (1991), Enzyme, 45, 165-173.
[Floderus 1990] Floderus, E.; Linder, L.E.; Sund, M.S. Characterization of membrane-associated arginine aminopeptidase in Streptococcus sanguis 903 (1990), Curr. Microbiol., 21, 145-149.
[Sanz 2002] Sanz, Y.; Toldra, F. Purification and characterization of an arginine aminopeptidase from Lactobacillus sakei (2002), Appl. Environ. Microbiol., 68, 1980-1987.
[Suzuki 2001] Suzuki, H.; Kamatani, S.; Kumagai, H. Purification and characterization of aminopeptidase B from Escherichia coli K-12 (2001), Biosci. Biotechnol. Biochem., 65, 1549-1558.
[Goldstein 2002] Goldstein, J.M.; Nelson, D.; Kordula, T.; Mayo, J.A.; Travis, J. Extracellular arginine aminopeptidase from Streptococcus gordonii FSS2 (2002), Infect. Immun., 70, 836-843.
[Tanioka 2003] Tanioka, T.; Hattori, A.; Masuda, S.; Nomura, Y.; Nakayama, H.; Mizutani, S.; Tsujimoto, M. Human leukocyte-derived arginine aminopeptidase. The third member of the oxytocinase subfamily of aminopeptidases (2003), J. Biol. Chem., 278, 32275-32283.
[Huston 2004] Huston, A.L.; Methe, B.; Deming, J.W. Purification, characterization, and sequencing of an extracellular cold-active aminopeptidase produced by marine psychrophile Colwellia psychrerythraea strain 34H (2004), Appl. Environ. Microbiol., 70, 3321-3328.
[Saitoh 2006] Saitoh, Y.; Koizumi, K.; Minami, T.; Sekine, K.; Sakurai, H.; Saiki, I. A derivative of aminopeptidase inhibitor (BE15) has a dual inhibitory effect of invasion and motility on tumor and endothelial cells (2006), Biol. Pharm. Bull., 29, 709-712.
[Petrov 2004] Petrov, V.V.; Fagard, R.H.; Lijnen, P.J. Arginine-aminopeptidase in rat cardiac fibroblastic cells participates in angiotensin peptide turnover (2004), Cardiovasc. Res., 61, 724-735.
[Berthonneau 2000] Berthonneau, J.; Rodier, M.H.; El Moudni, B.; Jacquemin, J.L. Toxoplasma gondii: Purification and characterization of an immunogenic metallopeptidase (2000), Exp. Parasitol., 95, 158-162.
[Mercado-Flores 2004] Mercado-Flores, Y.; Noriega-Reyes, Y.; Ramirez-Zavala, B.; Hernandez-Rodriguez, C.; Villa-Tanaca, L. Purification and characterization of aminopeptidase (pumAPE) from Ustilago maydis (2004), FEMS Microbiol. Lett., 234, 247-253.
[Fundoiano-Hershcovitz 2005] Fundoiano-Hershcovitz, Y.; Rabinovitch, L.; Shulami, S.; Reiland, V.; Shoham, G.; Shoham, Y. The ywad gene from Bacillus subtilis encodes a double-zinc aminopeptidase (2005), FEMS Microbiol. Lett., 243, 157-163.
[Foulon 2004] Foulon, T.; Cadel, S.; Piesse, C.; Cohen, P. Aminopeptidase B (2004), Handbook of Proteolytic Enzymes (Barrett, J. ; Rawlings, N. D. ; Woessner, J. F. , eds) Academic Press, 1, 328-332.
[Millership 2002] Millership, J.J.; Chappell, C.; Okhuysen, P.C.; Snowden, K.F. Characterization of aminopeptidase activity from three species of microsporidia: Encephalitozoon cuniculi, Encephalitozoon hellem, and Vittaforma corneae (2002), J. Parasitol., 88, 843-848.
[Ohishi 2005] Ohishi, K.; Yamamoto, T.; Tomofuji, T.; Tamaki, N.; Watanabe, T. Isolation and characterization of aminopeptidase from Capnocytophaga granulosa ATCC 51502 (2005), Oral Microbiol. Immunol., 20, 67-72.
[Gasparello-Clemente 2003] Gasparello-Clemente, E.; Casis, L.; Varona, A.; Gil, J.; Irazusta, J.; Silveira, P.F. Aminopeptidases in visceral organs during alterations in body fluid volume and osmolality (2003), Peptides, 24, 1367-1372.
[Cadel 2004] Cadel, S.; Piesse, C.; Gouzy-Darmon, C.; Cohen, P.; Foulon, T. Arginyl aminopeptidase (2004), Proteases in Biology and Disease (Hooper, N. M. ; Lendeckel, U. ) Springer, 2, 113-126.
[Bellemare 2008] Bellemare, A.; Vernoux, N.; Morisset, D.; Bourbonnais, Y. Human pre-elafin inhibits a Pseudomonas aeruginosa-secreted peptidase and prevents its proliferation in complex media (2008), Antimicrob. Agents Chemother., 52, 483-490.
[Fukasawa 2006] Fukasawa, K.M.; Hirose, J.; Hata, T.; Ono, Y. Aspartic acid 405 contributes to the substrate specificity of aminopeptidase B (2006), Biochemistry, 45, 11425-11431.
[Hirose 2006] Hirose, J.; Ohsaki, T.; Nishimoto, N.; Matuoka, S.; Hiromoto, T.; Yoshida, T.; Minoura, T.; Iwamoto, H.; Fukasawa, K.M. Characterization of the metal-binding site in aminopeptidase B (2006), Biol. Pharm. Bull., 29, 2378-2382.
[Pham 2007] Pham, V.L.; Cadel, M.S.; Gouzy-Darmon, C.; Hanquez, C.; Beinfeld, M.C.; Nicolas, P.; Etchebest, C.; Foulon, T. Aminopeptidase B, a glucagon-processing enzyme: site directed mutagenesis of the Zn2+-binding motif and molecular modelling (2007), BMC Biochem., 8, 21.
[Knotz 2006] Knotz, S.; Boersma, M.; Saborowski, R. Microassays for a set of enzymes in individual small marine copepods (2006), Comp. Biochem. Physiol. A, 145, 406-411.
[Bolumar 2006] Bolumar, T.; Sanz, Y.; Aristoy, M.; Toldra, F. Protease (PrA and PrB) and prolyl and arginyl aminopeptidase activities from Debaryomyces hansenii as a function of growth phase and nutrient sources (2006), Int. J. Food Microbiol., 107, 20-26.
[Hwang 2007] Hwang, S.R.; ONeill, A.; Bark, S.; Foulon, T.; Hook, V. Secretory vesicle aminopeptidase B related to neuropeptide processing: molecular identification and subcellular localization to enkephalin- and NPY-containing chromaffin granules (2007), J. Neurochem., 100, 1340-1350.
[Hui 2006] Hui, M.; Hui, K.S. A novel aminopeptidase with highest preference for lysine (2006), Neurochem. Res., 31, 95-102.
[Hwang 2008] Hwang, S.R.; Hook, V. Zinc regulation of aminopeptidase B involved in neuropeptide production (2008), FEBS Lett., 582, 2527-2531.
[Bogra 2009a] Bogra, P.; Singh, J.; Singh, H. Immobilization of goat brain aminopeptidase B in calcium alginate beads (2009), Biocatal. Biotransform., 27, 96-101.
[Bogra 2009b] Bogra, P.; Singh, J.; Singh, H. Purification and characterization of aminopeptidase B from goat brain (2009), Process Biochem., 44, 776-780.
[Ogawa 2014] Ogawa, Y.; Ohnishi, A.; Goto, Y.; Sakuma, Y.; Watanabe, J.; Hattori, A.; Tsujimoto, M. Role of glutamine-169 in the substrate recognition of human aminopeptidase B (2014), Biochim. Biophys. Acta, 1840, 1872-1881.
[Cadel 2019] Cadel, S.; Darmon, C.; Desert, A.; Mahbouli, M.; Piesse, C.; Ghelis, T.; Lafont, R.; Foulon, T. The effects of curcumin, mangiferin, resveratrol and other natural plant products on aminopeptidase B activity (2019), Biochem. Biophys. Res. Commun., 512, 832-837 .
[Ohnishi 2015] Ohnishi, A.; Watanabe, J.; Ogawa, Y.; Goto, Y.; Hattori, A.; Tsujimoto, M. Involvement of phenylalanine 297 in the construction of the substrate pocket of human aminopeptidase B (2015), Biochemistry, 54, 6062-6070 .
[Zhang 2017] Zhang, F.; Wu, D.; Wang, G.; Hou, S.; Ou-Yang, P.; Huang, J.; Xu, X. Synthesis and biological evaluation of novel 1,2,3-benzotriazin-4-one derivatives as leukotriene A4 hydrolase aminopeptidase inhibitors (2017), Chin. Chem. Lett., 28, 1044-1048 .
[Lu 2017] Lu, W.; Yao, X.; Ouyang, P.; Dong, N.; Wu, D.; Jiang, X.; Wu, Z.; Zhang, C.; Xu, Z.; Tang, Y.; Zou, S.; Liu, M.; Li, J.; Zeng, M.; Lin, P.; Cheng, F.; Huang, J. Drug repurposing of histone deacetylase inhibitors that alleviate neutrophilic inflammation in acute lung injury and idiopathic pulmonary fibrosis via inhibiting leukotriene A4 hydrolase and blocking LTB4 biosynthesis (2017), J. Med. Chem., 60, 1817-1828 .